Reaction: alpha-maltohexaose (MNXM1093344) [side 1] + H(+) (MNXM1) [side 1] + ADP (MNXM40333) [side 1] + phosphate (MNXM9) [side 1] = alpha-maltohexaose (MNXM1093344) [side 2] + ATP (MNXM3) [side 1] + H2O (WATER) [side 1]
Mass and charge balanced. Transport between compartments.
Compounds:
- alpha-maltohexaose (MNXM1093344; chebi:61953), C36H62O31, charge 0, SMILES OC[C@H]1O[C@H](O[C@H]2[C@H](O)[C@@H](O)[C@@H](O[C@H]3[C@H](O)[C@@H](O)[C@@H](O[C@H]4[C@H](O)[C@@H](O)[C@@H](O[C@H]5[C@H](O)[C@@H](O)[C@@H](O[C@H]6[C@H](O)[C@@H](O)[C@@H](O)O[C@@H]6CO)O[C@@H]5CO)O[C@@H]4CO)O[C@@H]3CO)O[C@@H]2CO)[C@H](O)[C@@H](O)[C@@H]1O
- H(+) (MNXM1; mnx:PROTON), H, charge 1, SMILES [H+]
- ADP (MNXM40333; chebi:456216), C10H12N5O10P2, charge -3, SMILES NC1=NC=NC2=C1N=CN2[C@@H]1O[C@H](COP(=O)([O-])OP(=O)([O-])[O-])[C@@H](O)[C@H]1O
- phosphate (MNXM9; chebi:43474), HO4P, charge -2, SMILES [H]OP(=O)([O-])[O-]
- ATP (MNXM3; chebi:30616), C10H12N5O13P3, charge -4, SMILES NC1=NC=NC2=C1N=CN2[C@@H]1O[C@H](COP(=O)([O-])OP(=O)([O-])OP(=O)([O-])[O-])[C@@H](O)[C@H]1O
- H2O (WATER; mnx:WATER), H2O, charge 0, SMILES [H]O[H]

The same reaction in each source database:
- BiGG: ADP C10H12N5O10P2 [cytosol] + H+ [cytosol] + Maltohexaose [cytosol] + Phosphate [cytosol] = ATP C10H12N5O13P3 [cytosol] + H2O H2O [cytosol] + Maltohexaose [extracellular]
- BiGG: ADP C10H12N5O10P2 [cytosol] + H+ [cytosol] + Maltohexaose [cytosol] + Phosphate [cytosol] = ATP C10H12N5O13P3 [cytosol] + H2O H2O [cytosol] + Maltohexaose [periplasm]
- ModelSEED: H2O [inside] + ATP [inside] + Maltohexaose [outside] = ADP [inside] + Phosphate [inside] + H+ [inside] + Maltohexaose [inside]
- VMH: Water [cytosol] + ATP [cytosol] + Maltohexaose [extracellular] => h [cytosol] + ADP [cytosol] + hydrogenphosphate [cytosol] + Maltohexaose [cytosol]
- VMH: Water [cytosol] + ATP [cytosol] + Maltohexaose [periplasm] => h [cytosol] + ADP [cytosol] + hydrogenphosphate [cytosol] + Maltohexaose [cytosol]

Names: Maltohexaose transport via ABC system; Maltohexaose transport via ABC system (periplasm); maltohexaose transport via ABC system (periplasm); MALTHXabcpp; maltohexaose transport via ABC system; MALTHXabc

Source identifiers: BiGG MALTHXabc, BiGG MALTHXabcpp, ModelSEED rxn08869, ModelSEED rxn10174, VMH MALTHXabc, VMH MALTHXabcpp
MetaNetX MNXR188341
